ModelSEED biochemistry: compounds

N-(2-hydroxyoctadecanoyl)-sphinganine (cpd40227): formula C36H73NO4, charge 0; SMILES CCCCCCCCCCCCCCCCC(O)C(=O)N[C@@H](CO)[C@H](O)CCCCCCCCCCCCCCC; InChIKey TWVUZTCVZAHCIE-GWDKEWMYSA-N; synonyms Cer(d18:0/18:0(2OH)); DHC-B' 18:0/18:0; N-(2-hydroxyoctadecanoyl)dihydroceramide; N-(2-hydroxyoctadecanoyl)dihydrosphingosine; N-[(2S,3R)-1,3-dihydroxyoctadecan-2-yl]-2-hydroxyoctadecanamide; ChEBI 67034; reaction: Sphinganine + 2-hydroxyoctadecanoyl-CoA <=> CoA + H+ + N-(2-hydroxyoctadecanoyl)-sphinganine (rxn50526)
N-(2-hydroxyhexadecanoyl)-sphinganine (cpd40228): formula C34H69NO4, charge 0; SMILES CCCCCCCCCCCCCCC[C@@H](O)[C@H](CO)NC(=O)C(O)CCCCCCCCCCCCCC; InChIKey NQXMVCBJWMTLGK-XIWRNSNHSA-N; synonyms Cer(d18:0/16:0(2OH)); DHC-B' 18:0/16:0; N-(2-hydroxyhexadecanoyl)dihydroceramide; N-(2-hydroxyhexadecanoyl)dihydrosphingosine; N-[(2S,3R)-1,3-dihydroxyoctadecan-2-yl]-2-hydroxyhexadecanamide; ChEBI 67043; reaction: Sphinganine + 2-hydroxyhexadecanoyl-CoA <=> CoA + H+ + N-(2-hydroxyhexadecanoyl)-sphinganine (rxn50531)
N-(tetradecanoyl)-sphinganine (cpd40229): formula C32H65NO3, charge 0; SMILES CCCCCCCCCCCCCCC[C@@H](O)[C@H](CO)NC(=O)CCCCCCCCCCCCC; InChIKey UDTSZXVRDXQARY-IOWSJCHKSA-N; synonyms N-(myristoyl)-sphinganine; C14 dihydroceramide; C14 dihydrosphingosine; C14 sphinganine; C14DH Cer; Cer(d18:0/14:0); DHC-A 18:0/14:0; N-(myristoyl)-dihydroceramide; MetaCyc CPD-22034; ChEBI 67045; reaction: Sphinganine + Myristoyl-CoA <=> CoA + H+ + N-(tetradecanoyl)-sphinganine (rxn50522)
an N-acylsphinganine-1-phosphocholine (cpd40230): formula C24H50N2O6PR, charge 0; SMILES *C(=O)N[C@@H](COP(=O)([O-])OCC[N+](C)(C)C)[C@H](O)CCCCCCCCCCCCCCC; synonyms Dihydrosphingomyelin; N-acyl-dihydroceramide-1-phosphocholine; ChEBI 67090; reaction: an N-acylsphinganine + a 1,2-diacyl-sn-glycero-3-phosphocholine <=> a 1,2-diacyl-sn-glycerol + an N-acylsphinganine-1-phosphocholine (rxn51949)
1-deoxymethyl-sphinganine (cpd40231): formula C17H38NO, charge 1; SMILES CCCCCCCCCCCCCCC[C@@H](O)C[NH3+]; InChIKey UGVBFHUWZNNKIK-QGZVFWFLSA-O; synonyms (2R)-2-hydroxyheptadecan-1-aminium; m17:0; ChEBI 67108; reaction: NADP + 1-deoxymethyl-sphinganine <=> NADPH + H+ + 1-deoxymethyl-3-dehydrosphinganine (rxn50271)
1-deoxysphinganine (cpd40232): formula C18H40NO, charge 1; SMILES CCCCCCCCCCCCCCC[C@@H](O)[C@H](C)[NH3+]; InChIKey YRYJJIXWWQLGGV-ZWKOTPCHSA-O; synonyms (2S,3R)-3-hydroxyoctadecan-2-aminium; 1-deoxy-sphinganine(1+); 1-deoxySa; 1-deoxysphinganinium; deoxysphinganine; m(18:0); ChEBI 67109; reaction: NADP + 1-deoxysphinganine <=> NADPH + H+ + 1-deoxy-3-dehydrosphinganine (rxn50272)
[beta-D-galactofuranosyl-(1->5)-beta-D-galactofuranosyl-(1->6)]14-beta-D-galactofuranosyl-(1->5)-beta-D-galactofuranosyl-(1->4)-alpha-L-rhamnopyranosyl-(1->3)-N-acetyl-alpha-D-glucosaminyl-diphospho-trans,octa-cis-decaprenol (cpd40234): formula C244H405NO166P2, charge -2; SMILES CC(=O)N[C@H]1[C@@H](OP(=O)([O-])OP(=O)([O-])OC/C=C(/C)CC/C=C(/C)CC/C=C(/C)CC/C=C(/C)CC/C=C(/C)CC/C=C(/C)CC/C=C(/C)CC/C=C(/C)CC/C=C(\C)CCC=C(C)C)O[C@H](CO)[C@@H](O)[C@@H]1O[C@@H]1O[C@@H](C)[C@H](O[C@@H]2O[C@@H]([C@@H](CO)O[C@@H]3O[C@@H]([C@H](O)CO[C@@H]4O[C@@H]([C@@H](CO)O[C@@H]5O[C@@H]([C@H](O)CO[C@@H]6O[C@@H]([C@@H](CO)O[C@@H]7O[C@@H]([C@H](O)CO[C@@H]8O[C@@H]([C@@H](CO)O[C@@H]9O[C@@H]([C@H](O)CO[C@@H]%10O[C@@H]([C@@H](CO)O[C@@H]%11O[C@@H]([C@H](O)CO[C@@H]%12O[C@@H]([C@@H](CO)O[C@@H]%13O[C@@H]([C@H](O)CO[C@@H]%14O[C@@H]([C@@H](CO)O[C@@H]%15O[C@@H]([C@H](O)CO[C@@H]%16O[C@@H]([C@@H](CO)O[C@@H]%17O[C@@H]([C@H](O)CO[C@@H]%18O[C@@H]([C@@H](CO)O[C@@H]%19O[C@@H]([C@H](O)CO[C@@H]%20O[C@@H]([C@@H](CO)O[C@@H]%21O[C@@H]([C@H](O)CO[C@@H]%22O[C@@H]([C@@H](CO)O[C@@H]%23O[C@@H]([C@H](O)CO[C@@H]%24O[C@@H]([C@@H](CO)O[C@@H]%25O[C@@H]([C@H](O)CO[C@@H]%26O[C@@H]([C@@H](CO)O[C@@H]%27O[C@@H]([C@H](O)CO[C@@H]%28O[C@@H]([C@@H](CO)O[C@@H]%29O[C@@H]([C@H](O)CO[C@@H]%30O[C@@H]([C@@H](CO)O[C@@H]%31O[C@@H]([C@H](O)CO)[C@H](O)[C@H]%31O)[C@H](O)[C@H]%30O)[C@H](O)[C@H]%29O)[C@H](O)[C@H]%28O)[C@H](O)[C@H]%27O)[C@H](O)[C@H]%26O)[C@H](O)[C@H]%25O)[C@H](O)[C@H]%24O)[C@H](O)[C@H]%23O)[C@H](O)[C@H]%22O)[C@H](O)[C@H]%21O)[C@H](O)[C@H]%20O)[C@H](O)[C@H]%19O)[C@H](O)[C@H]%18O)[C@H](O)[C@H]%17O)[C@H](O)[C@H]%16O)[C@H](O)[C@H]%15O)[C@H](O)[C@H]%14O)[C@H](O)[C@H]%13O)[C@H](O)[C@H]%12O)[C@H](O)[C@H]%11O)[C@H](O)[C@H]%10O)[C@H](O)[C@H]9O)[C@H](O)[C@H]8O)[C@H](O)[C@H]7O)[C@H](O)[C@H]6O)[C@H](O)[C@H]5O)[C@H](O)[C@H]4O)[C@H](O)[C@H]3O)[C@H](O)[C@H]2O)[C@@H](O)[C@H]1O; InChIKey WHUJCFISQGNUIH-SGHSUKTHSA-L; synonyms [beta-D-galactofuranosyl-(1->5)-beta-D-galactofuranosyl-(1->6)]14-beta-D-galactofuranosyl-(1->5)-beta-D-galactofuranosyl-(1->4)-alpha-L-rhamnopyranosyl-(1->3)-N-acetyl-alpha-D-glucosaminyl-diphospho-trans,octacis-decaprenol(2-); beta-D-galactofuranosyl-(1->5)-beta-D-galactofuranosyl-(1->6)-beta-D-galactofuranosyl-(1->5)-beta-D-galactofuranosyl-(1->6)-beta-D-galactofuranosyl-(1->5)-beta-D-galactofuranosyl-(1->6)-beta-D-galactofuranosyl-(1->5)-beta-D-galactofuranosyl-(1->6)-beta-D-galactofuranosyl-(1->5)-beta-D-galactofuranosyl-(1->6)-beta-D-galactofuranosyl-(1->5)-beta-D-galactofuranosyl-(1->6)-beta-D-galactofuranosyl-(1->5)-beta-D-galactofuranosyl-(1->6)-beta-D-galactofuranosyl-(1->5)-beta-D-galactofuranosyl-(1->6)-beta-D-galactofuranosyl-(1->5)-beta-D-galactofuranosyl-(1->6)-beta-D-galactofuranosyl-(1->5)-beta-D-galactofuranosyl-(1->6)-beta-D-galactofuranosyl-(1->5)-beta-D-galactofuranosyl-(1->6)-beta-D-galactofuranosyl-(1->5)-beta-D-galactofuranosyl-(1->6)-beta-D-galactofuranosyl-(1->5)-beta-D-galactofuranosyl-(1->6)-beta-D-galactofuranosyl-(1->5)-beta-D-galactofuranosyl-(1->6)-beta-D-galactofuranosyl-(1->5)-beta-D-galactofuranosyl-(1->4)-alpha-L-rhamnopyranosyl-(1->3)-2-acetamido-1-O-{[({[(2Z,6Z,10Z,14Z,18Z,22Z,26Z,30Z,34E)-3,7,11,15,19,23,27,31,35,39-decamethyltetraconta-2,6,10,14,18,22,26,30,34,38-decaen-1-yl]oxy}phosphinato)oxy]phosphinato}-2-deoxy-alpha-D-glucopyranose; ChEBI 67212; reaction: 28 UDP-D-galacto-1,4-furanose + beta-D-Galf-(1->5)-beta-D-Galf-Rha-GlcNAc-P-P-C50 => 28 UDP + 28 H+ + [beta-D-galactofuranosyl-(1->5)-beta-D-galactofuranosyl-(1->6)]14-beta-D-galactofuranosyl-(1->5)-beta-D-galactofuranosyl-(1->4)-alpha-L-rhamnopyranosyl-(1->3)-N-acetyl-alpha-D-glucosaminyl-diphospho-trans,octa-cis-decaprenol (rxn50277)
a monoacyl-sn-glycero-3-phosphoethanolamine (cpd40235): formula C5H12NO6PR2, charge 0; SMILES *OC[C@H](COP(=O)([O-])OCC[NH3+])O*; ChEBI 67274; reaction: Glycerophosphoethanolamine + an acyl-CoA <=> CoA + a monoacyl-sn-glycero-3-phosphoethanolamine (rxn55197)
1-organyl-2-acetyl-sn-glycero-3-phospholipid (cpd40237): formula C5H8O7PR2, charge -1; SMILES *OC[C@H](COP(=O)([O-])O*)OC(C)=O; synonyms a 1-organyl-2-acetyl-sn-glycero-3-phospholipid; ChEBI 685; reaction: 2-Acetyl-1-alkyl-sn-glycero-3-phosphocholine + 1-organyl-2-lyso-sn-glycero-3-phospholipid <=> 1-Alkyl-sn-glycero-3-phosphocholine + 1-organyl-2-acetyl-sn-glycero-3-phospholipid (rxn48661)
4-hydroxybenzalacetone (cpd40238): formula C10H10O2, charge 0; SMILES CC(=O)C=Cc1ccc(O)cc1; InChIKey OCNIKEFATSKIBE-UHFFFAOYSA-N; synonyms 4-(4-hydroxyphenyl)but-3-en-2-one; p-Hydroxybenzylidene acetone; p-hydroxybenzalacetone; ChEBI 68636; reaction: H2O + H+ + Malonyl-CoA + 4-coumaroyl-CoA => 2 CoA + 2 CO2 + 4-hydroxybenzalacetone (rxn50278)
pentalenate (cpd40239): formula C15H21O3, charge -1; SMILES C[C@@H]1CC[C@H]2C(C(=O)[O-])=C[C@@H]3[C@@H](O)C(C)(C)C[C@@]132; InChIKey WBLTVUMJMJIOGQ-YCGCYHNXSA-M; synonyms (1R,3aR,5aS,6R,8aS)-6-hydroxy-1,7,7-trimethyl-1,2,3,3a,5a,6,7,8-octahydrocyclopenta[c]pentalene-4-carboxylate; ChEBI 68649; reaction: O2 + 2 H+ + 1-deoxypentalenate + reduced 2[4Fe-4S]-[ferredoxin] <=> H2O + pentalenate + oxidized 2[4Fe-4S]-[ferredoxin] (rxn50279)
[alpha-D-GalNAc-(1->4)]2-[beta-D-Glc-(1->3)]-[alpha-D-GalNAc-(1->4)]2-alpha-D-GalNAc-(1->3)-alpha-D-diNAcBac-tri-trans,hepta-cis-undecaprenyl diphosphate (cpd40241): formula C111H181N7O41P2, charge -2; SMILES CC(=O)N[C@H]1[C@@H](O[C@@H]2[C@@H](NC(C)=O)[C@@H](OP(=O)([O-])OP(=O)([O-])OC/C=C(/C)CC/C=C(/C)CC/C=C(/C)CC/C=C(/C)CC/C=C(/C)CC/C=C(/C)CC/C=C(/C)CC/C=C(\C)CC/C=C(\C)CC/C=C(\C)CCC=C(C)C)O[C@H](C)[C@H]2NC(C)=O)O[C@H](CO)[C@H](O[C@H]2O[C@H](CO)[C@H](O[C@H]3O[C@H](CO)[C@H](O[C@H]4O[C@H](CO)[C@H](O[C@H]5O[C@H](CO)[C@H](O)[C@H](O)[C@H]5NC(C)=O)[C@H](O)[C@H]4NC(C)=O)[C@H](O[C@@H]4O[C@H](CO)[C@@H](O)[C@H](O)[C@H]4O)[C@H]3NC(C)=O)[C@H](O)[C@H]2NC(C)=O)[C@@H]1O; InChIKey UNWLHBGOABGYBQ-KHDDIPDUSA-L; synonyms 2-acetamido-2-deoxy-alpha-D-galactopyranosyl-(1->4)-2-acetamido-2-deoxy-alpha-D-galactopyranosyl-(1->4)-[beta-D-glucopyranosyl-(1->3)]-2-acetamido-2-deoxy-alpha-D-galactopyranosyl-(1->4)-2-acetamido-2-deoxy-alpha-D-galactopyranosyl-(1->4)-2-acetamido-2-deoxy-alpha-D-galactopyranosyl-(1->3)-2,4-diacetamido-2,4,6-trideoxy-1-O-{[({[(2Z,6Z,10Z,14Z,18Z,22Z,26Z,30E,34E,38E)-3,7,11,15,19,23,27,31,35,39,43-undecamethyltetratetraconta-2,6,10,14,18,22,26,30,34,38,42-undecaen-1-yl]oxy}phosphinato)oxy]phosphinato}-alpha-D-glucopyranose; [N-acetyl-alpha-D-galactosaminyl-(1->4)]2-[beta-D-glucosyl-(1->3)]-[N-acetyl-alpha-D-galactosaminyl-(1->4)]2-N-acetyl-alpha-D-galactosaminyl-(1->3)-N,N'-diacetyl-alpha-D-bacillosaminyl-tritrans,heptacis-undecaprenyl diphosphate; [N-acetyl-alpha-D-galactosaminyl-(1->4)]2-[beta-D-glucosyl-(1->3)]-[N-acetyl-alpha-D-galactosaminyl-(1->4)]2-N-acetyl-alpha-D-galactosaminyl-(1->3)-N,N'-diacetyl-alpha-D-bacillosaminyl-tritrans,heptacis-undecaprenyl diphosphate(2-); [alpha-D-GalNAc-(1->4)]2-[beta-D-Glc-(1->3)]-[alpha-D-GalNAc-(1->4)]2-alpha-D-GalNAc-(1->3)-alpha-D-diNAcBac-tritrans,heptacis-undecaprenyl diphosphate; alpha-D-GalNAc-(1->4)-alpha-D-GalNAc-(1->4)-[beta-D-Glc-(1->3)]-alpha-D-GalNAc-(1->4)-alpha-D-GalNAc-(1->4)-alpha-D-GalNAc-(1->3)-alpha-D-diNAcBac-tritrans,heptacis-undecaprenyl diphosphate; alpha-D-GalNAc-(1->4)-alpha-D-GalNAc-(1->4)-[beta-D-Glc-(1->3)]-alpha-D-GalNAc-(1->4)-alpha-D-GalNAc-(1->4)-alpha-D-GalNAc-(1->3)-alpha-D-diNAcBac-tritrans,heptacis-undecaprenyl diphosphate(2-); ChEBI 68654; reaction: UDP-glucose + [alpha-D-GalNAc-(1->4)]4-alpha-D-GalNAc-(1->3)-alpha-D-diNAcBac-tri-trans,hepta-cis-undecaprenyl diphosphate <=> UDP + H+ + [alpha-D-GalNAc-(1->4)]2-[beta-D-Glc-(1->3)]-[alpha-D-GalNAc-(1->4)]2-alpha-D-GalNAc-(1->3)-alpha-D-diNAcBac-tri-trans,hepta-cis-undecaprenyl diphosphate (rxn50281)
berkeleydione (cpd40244): formula C26H32O7, charge 0; SMILES C=C1[C@@]2(C)C[C@H]3C(C)=C4CC(=O)OC(C)(C)C4=CC[C@]3(C)[C@]1(C(=O)OC)C(=O)[C@@](C)(O)C2=O; InChIKey RBGYOLFHIDJTOX-VMXKAMJHSA-N; synonyms methyl (5aS,7R,9S,11R,11aS)-9-hydroxy-1,1,5,7,9,11a-hexamethyl-14-methylidene-3,8,10-trioxo-3,4,5a,6,7,8,9,10,11a,12-decahydro-7,11-methanocycloocta[4,5]cyclohepta[1,2-c]pyran-11(1H)-carboxylate; ChEBI 69021; reaction: O2 + 2-Oxoglutarate + berkeleyone B => H2O + CO2 + Succinate + berkeleydione (rxn55809)
berkeleytrione (cpd40245): formula C26H34O7, charge 0; SMILES C=C1[C@@]2(C)C[C@H]3[C@@]4(C)C(=CC[C@]3(C)[C@]1(C(=O)OC)C(=O)[C@@](C)(O)C2=O)C(C)(C)C(=O)C[C@H]4O; InChIKey BNDPVNXDSQOTOY-OKCDOLPESA-N; synonyms methyl (1R,6aS,7R,9S,11R,12aR,12bS)-1,9-dihydroxy-4,4,6a,9,11,12b-hexamethyl-13-methylidene-3,8,10-trioxo-1,3,4,6,6a,8,9,10,11,12,12a,12b-dodecahydro-7,11-methanocycloocta[a]naphthalene-7(2H)-carboxylate; ChEBI 69022; reaction: 2 O2 + 2 2-Oxoglutarate + preaustinoid A => H2O + 2 CO2 + 2 Succinate + berkeleytrione (rxn55810)
meleagrin (cpd40253): formula C23H23N5O4, charge 0; SMILES C=CC(C)(C)[C@]12CC(=O)C(=O)N3/C(=C/c4c[nH]cn4)C(=O)N[C@@]31N(OC)c1ccccc12; InChIKey JNTXZCAYFJHPJL-WSHSOXHMSA-N; synonyms (3E,7aS,12aR)-6-hydroxy-3-(1H-imidazol-4-ylmethylidene)-12-methoxy-7a-(2-methylbut-3-en-2-yl)-7a,12-dihydro-1H,5H-imidazo[1',2':1,2]pyrido[2,3-b]indole-2,5(3H)-dione; ChEBI 70399; reaction: S-Adenosyl-L-methionine + glandicoline B <=> S-Adenosyl-homocysteine + H+ + meleagrin (rxn53199)